Pathway: AMP biosynthesis via salvage pathway
Organism: Carboxydothermus hydrogenoformans (strain ATCC BAA-161 / DSM 6008 / Z-2901)

Class: Purine metabolism

Sub-pathway: AMP from ADP
Step 1 of 1: Adenylate kinase, gene adk (CHY_1340), UniProt Q3ACG0, EC 2.7.4.3
  AMP + ATP = 2 ADP [RHEA:12973]
  Location: Cytoplasm
  Evidence for the pathway: by sequence model

Sub-pathway: AMP from adenine
Step 1 of 1: Adenine phosphoribosyltransferase, gene apt (CHY_2027), UniProt Q3AAI8, EC 2.4.2.7
  AMP + diphosphate = 5-phospho-alpha-D-ribose 1-diphosphate + adenine [RHEA:16609]
  Location: Cytoplasm
  Function: Catalyzes a salvage reaction resulting in the formation of AMP, that is energically less costly than de novo synthesis.
  Evidence for the pathway: by sequence model
